dATP:D-mannose 6-phosphotransferase
KEGG reaction R01330

Equation
dATP + D-Mannose <=> dADP + D-Mannose 6-phosphate

Compounds
dATP (C00131, C10H16N5O12P3)
D-Mannose (C00159, C6H12O6)
dADP (C00206, C10H15N5O9P2)
D-Mannose 6-phosphate (C00275, C6H13O9P)

Substrate-product pairs
dATP / dADP (RC00002)
D-Mannose / D-Mannose 6-phosphate (RC00017)

Enzymes
hexokinase (EC 2.7.1.1)
